ST 1481
Mus musculus, Comparative Toxicogenomics Database, MeSH C433984

Effects on cell and tissue processes:
- ST 1481 results in increased negative regulation of hh target transcription factor activity, in NIH 3T3 Cells (PMID 30818834)
- ST 1481 inhibits the reaction [Vitamin A results in increased positive regulation of retinoic acid receptor signaling pathway], in Embryo, Mammalian, Fibroblasts, Cell Line (PMID 30818834)
